MNXR118283: [pyruvate, phosphate dikinase] kinase

Reaction: H(+) + ADP + L-threonine residue = O-phospho-L-threonine residue + AMP
Mass and charge balanced.
Compounds:
- H(+) (MNXM1; mnx:PROTON), H, charge 1, SMILES [H+]
- ADP (MNXM40333; chebi:456216), C10H12N5O10P2, charge -3, SMILES NC1=NC=NC2=C1N=CN2[C@@H]1O[C@H](COP(=O)([O-])OP(=O)([O-])[O-])[C@@H](O)[C@H]1O
- L-threonine residue (MNXM729162; chebi:30013), C4H7NO2*2, charge 0, SMILES [*]N[C@H](C([*])=O)[C@@H](C)O
- O-phospho-L-threonine residue (MNXM21336; chebi:61971), C4H8NO5P*2, charge 0, SMILES [*]N[C@H](C([*])=O)[C@@H](C)OP(=O)(O)O
- AMP (MNXM728294; chebi:456215), C10H12N5O7P, charge -2, SMILES NC1=NC=NC2=C1N=CN2[C@@H]1O[C@H](COP(=O)([O-])[O-])[C@@H](O)[C@H]1O
EC numbers: 2.7.11.32 ([pyruvate, phosphate dikinase] kinase)

The same reaction in each source database:
- MetaCyc RXN-13757: a [pyruvate,phosphate dikinase]-L-threonine + ADP => a [pyruvate,phosphate dikinase]-phospho-L-threonine + AMP + H+
- ModelSEED rxn41780: ADP + Proteins-L-Threonines = AMP + 2 H+ + Protein-Phosphothreonines
